MNXR200429: reaction in the MetaNetX namespace

Reaction: a seryl-[tRNAAla] (MNXM1563197) + H2O (WATER) = L-serine (MNXM737787) + a tRNAAla (MNXM89576)
Not balanced or not checked.
EC numbers: 3.1.1

The same reaction in each source database:
- MetaCyc RXN-23961: a seryl-[tRNAAla] + H2O => a tRNAAla + L-serine + H+
